Relations of Homo sapiens LGSN in Recon X, through Pathway Commons
These relations were computed from reaction records, so a cited paper may support only one of the underlying steps.

LGSN catalyses a step that follows the step catalysed by ADA [PMID 12381379, 15016824]; AKR1A1 [PMID 12009299, 12669231]; AKR1B1 [PMID 12009299, 12669231]; ALDH1A3 [PMID 5498429]; ALDH3A1 [PMID 5498429]; ALDH3B1 [PMID 5498429]; ALDH3B2 [PMID 5498429]; AMPD1 [PMID 1400401, 2345176]; AMPD2 [PMID 1400401, 2345176]; AMPD3 [PMID 1400401, 2345176]; AOC1 [PMID 2051998, 3111885, 8920635, 9119395, 9131641, 9653080 and 7 more]; AOC2 [PMID 4156831, 8255365, 8920635, 9653080, 9924972, 10389141 and 5 more]; AOC3 [PMID 2051998, 3111885, 4156831, 7040832, 8255365, 8920635 and 16 more]; ASNS [PMID 2564390, 2886907]; BCAT1 [PMID 6933702, 9165094]; CAD; CDA [PMID 7923172, 8001985, 8422236, 14744791, 15087440]; CTH [PMID 6461656, 10727430, 15189131]; CTPS2; DCTD [PMID 7642519, 7685356]; FTCD [PMID 12815595, 14697341]; GDA [PMID 10075721]; GFPT1 [PMID 1460020, 10198162, 11842094]; GFPT2 [PMID 1460020, 10198162, 11842094]; GMPR [PMID 8188226, 12009299].
LGSN catalyses a step that follows the step catalysed by GMPR2 [PMID 8188226, 12009299]; GMPS; GNPDA1 [PMID 9714720]; GNPDA2 [PMID 9714720]; GOT1 [PMID 2225456, 3346220, 6930651, 7113743, 13948827, 15189131]; GPT [PMID 11863375]; GPT2 [PMID 11863375]; HACD1 [PMID 8602861, 8661012, 10395894, 10721716, 15489334]; HACD2 [PMID 8602861, 8661012, 10395894, 10721716, 15489334]; HAL [PMID 8530107]; HIBCH [PMID 1968061, 3888072]; HMBS [PMID 2875434]; IDH1 [PMID 319948, 894284, 3003502, 4436326, 5114531]; IDH2 [PMID 319948, 894284, 3003502, 4436326, 5114531]; KYAT1 [PMID 8908429, 10559215, 10756023, 13357462, 15016471]; MAOA [PMID 4156831, 8255365, 8920635, 9653080, 9924972, 10389141 and 5 more]; MAOB [PMID 4156831, 8255365, 8920635, 9653080, 9924972, 10389141 and 5 more]; NADSYN1; NME1 [PMID 1968061, 3511062]; NME1-NME2 [PMID 1968061, 3511062]; NME2 [PMID 1968061, 3511062]; NME3 [PMID 1968061, 3511062]; NME4 [PMID 1968061, 3511062]; NME5 [PMID 1968061, 3511062]; NME6 [PMID 1968061, 3511062].
LGSN catalyses a step that follows the step catalysed by NME7 [PMID 1968061, 3511062]; OPLAH [PMID 9751079]; PKLR [PMID 1968061, 3511062]; PKM [PMID 1968061, 3511062]; PNPO [PMID 6380540]; PPAT [PMID 8106516, 8380692, 9108165]; RHBG [PMID 1417776, 8595899, 10444453, 11024028, 12920597, 14966114 and 1 more]; SDS [PMID 12361482]; SLC12A1 [PMID 7629105, 8640224, 10617769, 12657561, 12739168]; SLC12A4 [PMID 8663127, 10187864, 10347194, 10600773, 12657561, 121106695]; SLC12A6 [PMID 8663127, 10187864, 10347194, 10600773, 12657561, 121106695]; SLC12A7 [PMID 8663127, 10187864, 10347194, 10600773, 12657561, 121106695]; SLC1A1 [PMID 14530974]; SLC1A2 [PMID 14530974]; SLC1A4 [PMID 11824937, 14502423]; SLC1A6 [PMID 14530974]; SLC1A7 [PMID 14530974]; SLC24A2 [PMID 9478004, 10484410, 10662833, 11294880, 12379639, 14770312]; SLC25A12 [PMID 14598172]; SLC25A13 [PMID 14598172]; SLC25A18 [PMID 14598172]; SLC25A20 [PMID 10823827]; SLC25A22 [PMID 14598172]; SLC9A1 [PMID 2536298, 2581505, 7631746, 8199403, 8595899, 10444453 and 1 more]; SLC9A2 [PMID 2536298, 2581505, 7631746, 8199403, 8595899, 10444453 and 1 more].
LGSN catalyses a step that follows the step catalysed by SLC9A3 [PMID 2536298, 2581505, 7631746, 8199403, 8595899, 10444453 and 1 more].
LGSN catalyses a step that precedes the step catalysed by ASNS [PMID 2564390, 2886907]; CAD; CTPS2; GFPT1 [PMID 1460020, 10198162, 11842094]; GFPT2 [PMID 1460020, 10198162, 11842094]; GMPS; NADSYN1; NME1 [PMID 1296212, 3003500, 4762917, 4797019, 4822504, 5059882 and 1 more]; NME1-NME2 [PMID 1296212, 3003500, 4762917, 4797019, 4822504, 5059882 and 1 more]; NME2 [PMID 1296212, 3003500, 4762917, 4797019, 4822504, 5059882 and 1 more]; NME3 [PMID 1296212, 3003500, 4762917, 4797019, 4822504, 5059882 and 1 more]; NME4 [PMID 1296212, 3003500, 4762917, 4797019, 4822504, 5059882 and 1 more]; NME5 [PMID 1296212, 3003500, 4762917, 4797019, 4822504, 5059882 and 1 more]; NME6 [PMID 1296212, 3003500, 4762917, 4797019, 4822504, 5059882 and 1 more]; NME7 [PMID 1296212, 3003500, 4762917, 4797019, 4822504, 5059882 and 1 more]; PKLR [PMID 1296212, 3003500, 4762917, 4797019, 4822504, 5059882 and 1 more]; PKM [PMID 1296212, 3003500, 4762917, 4797019, 4822504, 5059882 and 1 more]; PPAT [PMID 8106516, 8380692, 9108165]; SLC1A5 [PMID 14530974]; SLC38A3 [PMID 10823827, 12845534]; SLC38A5 [PMID 10823827, 12845534]; SLC3A2 [PMID 10734121, 10863037, 14770310]; SLC7A10 [PMID 10734121, 10863037, 14770310]; SLC7A5 [PMID 14770309, 14770310]; SLC7A6 [PMID 14770309, 14770310].
LGSN controls consumption of L-glutamate(1-); ammonium.
LGSN controls production of L-glutamine.